HTR7: pathway-derived functional interactions
Reactome functional interaction network. Organism: Homo sapiens.

HTR7 is acted on by [catalysis, same complex, shared input] GNAS, GNB1, GNG2.
HTR7 is acted on by [catalysis, shared input] ADORA2B.
HTR7 is acted on by [catalysis] GRK1, GRK2, GRK3, GRK4, GRK5, GRK6, GRK7.
HTR7 is functionally linked, without direction, to [same complex, shared input] ARRB1, ARRB2, GNAL, GNG10, GNG12, GNG3, GNG4, GNG5, GNG7, GNG8, GNGT1, GNGT2, RHOBTB3.